Curated chemical-gene interactions, Comparative Toxicogenomics Database
Organism: Homo sapiens

Interactions in context:
- CES1 protein results in increased hydrolysis of the compound (PMID 11950785)
- CES2 protein results in increased hydrolysis of the compound (PMID 11950785)

Compound: 4-nitrophenylacetic acid (MeSH C118008)
